MNXR200127: phospholipase A2

Reaction: 1-eicosanoyl-sn-glycero-3-phosphate (MNXM1103758) + (5Z,8Z,11Z,14Z)-eicosatetraenoate (MNXM1107770) + H(+) (MNXM1) = 1-eicosanoyl-2-(5Z,8Z,11Z,14Z)-eicosatetraenoyl-sn-glycero-3-phosphate (MNXM66904) + H2O (WATER)
Mass and charge balanced.
Compounds:
- 1-eicosanoyl-sn-glycero-3-phosphate (MNXM1103758; chebi:74583), C23H45O7P, charge -2, SMILES CCCCCCCCCCCCCCCCCCCC(=O)OC[C@@H](O)COP(=O)([O-])[O-]
- (5Z,8Z,11Z,14Z)-eicosatetraenoate (MNXM1107770; chebi:32395), C20H31O2, charge -1, SMILES CCCCC/C=C\C/C=C\C/C=C\C/C=C\CCCC(=O)[O-]
- H(+) (MNXM1; mnx:PROTON), H, charge 1, SMILES [H+]
- 1-eicosanoyl-2-(5Z,8Z,11Z,14Z)-eicosatetraenoyl-sn-glycero-3-phosphate (MNXM66904; chebi:77094), C43H75O8P, charge -2, SMILES CCCCC/C=C\C/C=C\C/C=C\C/C=C\CCCC(=O)O[C@H](COC(=O)CCCCCCCCCCCCCCCCCCC)COP(=O)([O-])[O-]
- H2O (WATER; mnx:WATER), H2O, charge 0, SMILES [H]O[H]
EC numbers: 3.1.1.4 (phospholipase A2)

The same reaction in each source database:
- MetaCyc RXN-23567: PA(20:0/20:4) + H2O => 1-icosanoyl-sn-glycerol 3-phosphate + arachidonate + H+
